Protocatechuate Degradation (MetaCyc pathway class)

ModelSEED biochemistry holds 22 reactions in this class.

Broader classes: Aromatic Compound Degradation; Degradation/Utilization/Assimilation

Pathways whose reactions all fall in this class (3):
- protocatechuate degradation I (meta-cleavage pathway) (8 reactions)
- protocatechuate degradation II (ortho-cleavage pathway) (4 reactions)
- protocatechuate degradation III (para-cleavage pathway) (10 reactions)